LGALS9B (Homo sapiens): relations recorded in Comparative Toxicogenomics Database

LGALS9B is affected by Resveratrol [PMID 23557933]; all-trans-retinoic acid [PMID 33167477]; aristolochic acid A [PMID 33212167]; dioxygen [PMID 24236059].